Text mining of the figure suggests these Homo sapiens genes: SLC7A5, AHR, CYP1A1, CYP1B1, ARNT, KLF6
Text mining of the figure suggests these Mus musculus genes: Slc7a5, Ahr, Src, Cyp1a1, Cyp1b1, Arnt, Klf6

Caption: Upon binding to an agonist, such as kynurenine (KYN), AhR leaves its chaperone complex and translocates to the nucleus. In the canonical pathway, AhR interacts with ARNT and binds the xenobiotic response element (XRE) nucleotide sequence to drive the expression of target genes including CYP1A1 and CYP1B1. The non-canonical pathway, in contrast, involves the interaction of AhR and KLF6 binding to a non-consensus XRE (NC-XRE) nucleotide sequence to drive expression of target genes including PAI-1 and p21cip1. Figure created with BioRender.com.
Paper: Aryl hydrocarbon receptor (AhR)-mediated signaling as a critical regulator of skeletal cell biology. Dima W. Alhamad, et al. J Mol Endocrinol. ;69(3):R109-R124. PMC9448512, F1
Pathway figure: Canonical and non-canonical AhR signaling pathways
